# Kakkoshokisan
KEGG drug D09054

Properties:
* Component: Atractylodes rhizome, Pinellia tuber, Poria sclerotium, Magnolia bark, Citrus unshiu peel, Platycodon root, Angelica dahurica root, Perilla herb, Patchouli, Areca peel, Jujube, Dry ginger, Glycyrrhiza

Efficacy:
* Analeptic, Antidiarrheal, Stomachic

Classification:
* Classification of Japanese OTC drugs > Kampo preparations > 78 Kampo formulas (210 formulas)
* Risk category of Japanese OTC drugs > Second-class OTC drugs > TCM formulas > Kakkoshokisan
* Traditional Chinese Medicine in Japan > Formulas > Formulas for stomach > Antidiarrheal and antiemetic formulas
* Traditional Chinese Medicine in Japan > Formulas > Formulas for stomach > Formulas for abdominal distension treatment
* Traditional Chinese Medicine in Japan > Formulas > Formulas for dampness > Formulas for resolving dampness

Cross-references:
* PubChem: 96025735
